MUC5B (mucin 5B, oligomeric mucus/gel-forming)
Signalling relations curated in SPIKE. Organism: Homo sapiens.

Interacts with: RASA4 (Y2H) [PMID 16169070]